phospho-heptosyl-heptosyl-kdo2-lipidA (cpd15549) in ModelSEED biochemistry

formula C124H219N2O54P3, charge -8, mass 2695.0; SMILES CCCCCCCCCCCCCC(=O)O[C@H](CCCCCCCCCCC)CC(=O)O[C@@H]1[C@@H](NC(=O)C[C@@H](CCCCCCCCCCC)OC(=O)CCCCCCCCCCC)[C@H](OC[C@H]2O[C@H](OP(=O)([O-])[O-])[C@H](NC(=O)C[C@H](O)CCCCCCCCCCC)[C@@H](OC(=O)C[C@H](O)CCCCCCCCCCC)[C@@H]2O)O[C@H](CO[C@]2(C(=O)[O-])C[C@@H](O[C@]3(C(=O)[O-])C[C@@H](O)[C@@H](O)[C@@H]([C@H](O)CO)O3)[C@@H](O[C@H]3O[C@H]([C@@H](O)CO)[C@@H](O)[C@H](O[C@@H]4O[C@H]([C@H](O)CO)[C@@H](OP(=O)([O-])[O-])[C@H](O)[C@@H]4O)[C@@H]3O)[C@@H]([C@H](O)CO)O2)[C@H]1OP(=O)([O-])[O-]; InChIKey XNYUHCDJIRFEJF-NWMLCVCTSA-F

MetaCyc CPD0-2240; BiGG phhlipa

Formed in:
- ATP + heptosyl-heptosyl-kdo2-lipidA <=> ADP + H+ + phospho-heptosyl-heptosyl-kdo2-lipidA (rxn08708)
Consumed in:
- ADP-L-glycero-D-manno-heptose + phospho-heptosyl-heptosyl-kdo2-lipidA <=> ADP + H+ + heptosyl-phospho-heptosyl-heptosyl-kdo2-lipidA (rxn08712)